EC 2.4.2.12: nicotinamide phosphoribosyltransferase (BRENDA) (part 6 of 6)
Reaction: nicotinamide D-ribonucleotide + diphosphate = nicotinamide + 5-phospho-alpha-D-ribose 1-diphosphate

Protein in Rattus norvegicus: studied in [Lin 1972, Dietrich 1972]; male Sprague-Dawley [Shibata 1989]; Nampt (Q80Z29) [Kim 2006, Zabka 2015, Huang 2017, Hara 2019]; Nampt (Q80Z29) (male Wistar rats, six-months-old, develop diet-induced hyperphagia and obesity, male obese (fa/fa) Zucker rats, three-months-old, display genetic obesity due to deficit in leptin receptors, and male lean Zucker rats, three-month-old) [Mercader 2008]
Reaction and mechanism in Rattus norvegicus: nicotinamide D-ribonucleotide + diphosphate = nicotinamide + 5-phospho-alpha-D-ribose 1-diphosphate (mechanism) [Dietrich 1972]
Natural substrates and products in Rattus norvegicus: nicotinamide + 5-phospho-alpha-D-ribose 1-diphosphate -> nicotinamide D-ribonucleotide + diphosphate (first step in NAD synthesis from nicotinamide) [Lin 1972]; nicotinamide + 5-phospho-alpha-D-ribose 1-diphosphate -> nicotinamide D-ribonucleotide + diphosphate [Dietrich 1972, Shibata 1989, Zabka 2015, Hara 2019]; visfatin mimics insulin signaling by binding to the insulin receptor with an affinity similar to that of insulin and does not share the binding site with insulin on the insulin receptor [Kim 2006]; nicotinamide + alpha-D-5-phosphoribosyl-1-diphosphate <=> nicotinamide mononucleotide + diphosphate [Mercader 2008]; nicotinamide D-ribonucleotide + diphosphate -> nicotinamide + 5-phospho-alpha-D-ribose 1-diphosphate [Huang 2017]
Substrates and products in Rattus norvegicus: nicotinamide + 5-phospho-alpha-D-ribose 1-diphosphate -> nicotinamide D-ribonucleotide + diphosphate [Lin 1972]; nicotinamide + 5-phospho-alpha-D-ribose 1-diphosphate -> nicotinamide D-ribonucleotide + diphosphate (beta-nicotinamide) [Dietrich 1972]
Cofactors in Rattus norvegicus: ATP (requirement) [Lin 1972, Dietrich 1972, Shibata 1989]
Metals and ions in Rattus norvegicus: Mg2+ (requirement) [Lin 1972, Dietrich 1972, Shibata 1989]; Mg2+ (10 mM used in assay conditions) [Hara 2019]
Activators (+) in Rattus norvegicus: EDTA (50% activation, 1 mM) [Lin 1972]
Inhibitors (-) in Rattus norvegicus: 3-acetylpyridine (weak, kinetics) [Dietrich 1972]; 3-acetylpyridine adenine dinucleotide (kinetics) [Dietrich 1972]; 5-Fluoronicotinamide (weak, kinetics) [Dietrich 1972]; 6-aminonicotinamide (weak, kinetics) [Dietrich 1972]; Alpha-NAD+ (weak) [Dietrich 1972]; NAD+ (kinetics) [Dietrich 1972]; NADH (weak) [Dietrich 1972]; NADP+ [Dietrich 1972]; NADPH (weak) [Dietrich 1972]; nicotinamide hypoxanthine dinucleotide [Dietrich 1972]; nicotinamide mononucleotide (kinetics) [Dietrich 1972]; nicotinamide mononucleotide-H2 (strong, kinetics) [Dietrich 1972]; nicotinamide riboside (kinetics) [Dietrich 1972]; nicotinate adenine dinucleotide (weak) [Dietrich 1972]; Thionicotinamide (weak, kinetics) [Dietrich 1972]; Thionicotinamide adenine dinucleotide [Dietrich 1972]; NAD+ (1 mM, 50%-90% inhibition in various tissues, at 0.2 mM not inhibitory in lung and liver; strong (thigh muscle)) [Shibata 1989]; FK-866 (the nicotinamide-binding site is important for inhibition by FK-866) [Kim 2006]; APO866 (formerly FK866) [Zabka 2015]; GMX-1778 (formerly CHS-828) [Zabka 2015]; N-(4-[[3-(trifluoromethyl)phenyl]sulfonyl]benzyl)-1H-pyrazolo[3,4-b]pyridine-5-carboxamide [Zabka 2015]; N-[(5-[[3-(trifluoromethyl)phenyl]sulfonyl]pyridin-2-yl)methyl]furo[2,3-c]pyridine-2-carboxamide [Zabka 2015]; N-[4-[(3,5-difluorophenyl)sulfonyl]benzyl]imidazo[1,2-a]pyridine-6-carboxamide [Zabka 2015]
KM in Rattus norvegicus: 0.000067 mM for nicotinamide [Lin 1972]; 0.0038 mM for 5-phospho-alpha-D-ribose 1-diphosphate [Lin 1972]; 0.001 mM for nicotinamide (in the presence of ATP) [Dietrich 1972]; 100 mM for nicotinamide (in the absence of ATP) [Dietrich 1972]
Specific activity in Rattus norvegicus: 0.000225 µmol/min/mg [Lin 1972]; 0.003 µmol/min/mg [Dietrich 1972]
Function in Rattus norvegicus: metabolism (enhanced enzyme expression increases cellular NAD+ concentration no more than 2fold) [Hara 2019]
Expression in Rattus norvegicus: down-regulated (the expression level of the enzyme decreases as a result of Abeta1-40x1einduced neuronal toxicity) [Huang 2017]; up-regulated (administration of 0.1 mM salidroside alleviates Abetax1einduced cell damage and increases the expression level of the enzyme) [Huang 2017]
Localisation in Rattus norvegicus: soluble [Lin 1972]
Source tissue in Rattus norvegicus: erythrocyte [Lin 1972]; liver [Dietrich 1972, Shibata 1989]; brain [Shibata 1989]; heart [Shibata 1989]; kidney [Shibata 1989]; lung [Shibata 1989]; tissue distribution [Shibata 1989]; pancreas [Shibata 1989]; small intestine [Shibata 1989]; stomach [Shibata 1989]; testis [Shibata 1989]; thigh muscle [Shibata 1989]; blood serum (similar mRNA expression levels in (fa/fa) Zucker rats (obese) compared to lean Zucker rats (control) as well as in cafeteria diet-fed Wistar rats (diet-induced obesity) compared to standard chow diet-fed Wistar rats (control)) [Mercader 2008]; groin (inguinal white adipose tissue) [Mercader 2008]; visceral fat (similar mRNA expression levels in mesenteric, retroperitoneal and epididymal WAT depots of (fa/fa) Zucker rats (obese) compared to lean Zucker rats (control)) [Mercader 2008]; white adipose tissue (lean Wistar rats: mRNA expression levels are maximal in mesenteric WAT (2.01 +/-0.08) followed by inguinal (1.23 +/-0.15), epididymal (0.88 +/-0.13), and retroperitoneal (0.79 +/-0.07) WAT) [Mercader 2008]; white adipose tissue (lean Zucker rats: mRNA expression levels are similar in subcutaneous (inguinal, 1.18 +/-0.33) and visceral (mesenteric (0.99 +/-0.15), retroperitoneal (0.56 +/-0.10), epididymal (1.17 +/-0.14)) WAT) [Mercader 2008]; white adipose tissue (mesenteric, significantly decreased mRNA expression level in cafeteria diet-fed Wistar rats (diet-induced obesity) compared to standard chow diet-fed Wistar rats (control)) [Mercader 2008]; white adipose tissue (significantly reduced mRNA expression level in (fa/fa) Zucker rats (obese) compared to lean Zucker rats (control) and in cafeteria diet-fed Wistar rats (diet-induced obesity) compared to standard chow diet-fed Wistar rats (control)) [Mercader 2008]; retinal pigment epithelium cell [Zabka 2015]; PC-12 cell [Huang 2017]; Fao cell [Hara 2019]; H9c2 cell [Hara 2019]
pH optimum in Rattus norvegicus: 8.5-9 (assay at pH 8.8. where NAD glycohydrolase is not active) [Lin 1972]
pH range in Rattus norvegicus: 7.8-9.2 (about half-maximal activity at pH 7.8 and about 80% of maximal activity at pH 9.2) [Lin 1972]
Temperature optimum in Rattus norvegicus: 37 °C (assay at) [Lin 1972, Dietrich 1972, Shibata 1989]
pH stability in Rattus norvegicus: 7-10 (stable) [Lin 1972]; 8.8 (rapid inactivation below) [Lin 1972]
Stability in Rattus norvegicus: bovine serum albumin, glutathione, cysteine, DTT, EDTA, cystine or H2O2 does not stabilize during storage [Lin 1972]
Storage in Rattus norvegicus: -20°C to +20°C, about 70% loss of activity overnight [Lin 1972]; storage at room temperature, 4°C, or frozen, unstable upon [Lin 1972]
Crystal structure in Rattus norvegicus: hanging drop vapor diffusion method, crystallization of apoenzyme and complex with either nicotinamide mononucleotide or the NAmPRTase inhibitor FK-866 [Kim 2006]
Cloning in Rattus norvegicus: expression in Escherichia coli [Kim 2006]
Purification in Rattus norvegicus: partial [Lin 1972]
Names used in Rattus norvegicus: nicotinamide phosphoribosyltransferase [Kim 2006, Mercader 2008]; pre-B cell colony-enhancing factor 1 [Kim 2006]; Visfatin [Kim 2006, Mercader 2008]; Nampt [Mercader 2008, Zabka 2015, Huang 2017, Hara 2019]; Nampt/visfatin [Mercader 2008]; pre-B cell colony enhancing factor [Mercader 2008]; Nam phosphoribosyltransferase [Hara 2019]

Protein in Danio rerio: studied in [Fang 2015]
Natural substrates and products in Danio rerio: nicotinamide + 5-phospho-alpha-D-ribose 1-diphosphate -> nicotinamide D-ribonucleotide + diphosphate [Fang 2015]
Function in Danio rerio: physiological function (the enzyme is essential for early embryonic development) [Fang 2015]
Source tissue in Danio rerio: embryo [Fang 2015]
Molecular weight in Danio rerio: 55000 Da (gel filtration) [Fang 2015]
Names used in Danio rerio: NAMPTA (isoform) [Fang 2015]; NAMPTB (isoform) [Fang 2015]

Protein in [Haemophilus] ducreyi: studied in [Martin 2001]
Natural substrates and products in [Haemophilus] ducreyi: nicotinamide + 5-phospho-alpha-D-ribose 1-diphosphate -> nicotinamide D-ribonucleotide + diphosphate [Martin 2001]
Subunits in [Haemophilus] ducreyi: x * 55600, deduced from gene sequence [Martin 2001]
Molecular weight in [Haemophilus] ducreyi: 55600 Da (x * 55600, deduced from gene sequence) [Martin 2001]
Cloning in [Haemophilus] ducreyi: significant homology to human pre-B-cell colony enhancing factor [Martin 2001]

Protein in Oryctolagus cuniculus: studied in [Hong 2011]
Source tissue in Oryctolagus cuniculus: chondrocyte [Hong 2011]
Names used in Oryctolagus cuniculus: nicotinamide phosphoribosyltransferase [Hong 2011]; pre-B-cell colony-enhancing factor [Hong 2011]; Visfatin [Hong 2011]

Protein in no activity in Picea glauca: suspension cultured cells [Ashihara 2005]

References:
[Lin 1972] Lin, L.F.H.; Lan, S.J.; Richardson, A.H.; Henderson, L.V.M. Pyridine nucleotide synthesis. Purification of nicotinamide mononucleotide pyrophosphorylase from rat erythrocytes (1972), J. Biol. Chem., 247, 8016-8022.
[Dietrich 1972] Dietrich, L.S.; Muniz, O. Inhibition of nicotinamide phosphoribosyltransferase by pyridine nucleotides (1972), Biochemistry, 11, 1691-1695.
[Shibata 1989] Shibata, K.; Taguchi, H.; Nishitani, H.; Okumura, K.; Shimabayashi, Y.; Matsushita, N.; Yamazaki, H. End product inhibition of the activity of nicotinamide phosphoribosyltransferase from various tissues of rats by NAD (1989), Agric. Biol. Chem., 53, 2283-2284.
[Martin 2001] Martin, P.R.; Shea, R.J.; Mulks, M.H. Identification of a plasmid-encoded gene from Haemophilus ducreyi which confers NAD independence (2001), J. Bacteriol., 183, 1168-1174.
[Kim 2006] Kim, M.K.; Lee, J.H.; Kim, H.; Park, S.J.; Kim, S.H.; Kang, G.B.; Lee, Y.S.; Kim, J.B.; Kim, K.K.; Suh, S.W.; Eom, S.H. Crystal structure of visfatin/pre-B cell colony-enhancing factor 1/nicotinamide phosphoribosyltransferase, free and in complex with the anti-cancer agent FK-866 (2006), J. Mol. Biol., 362, 66-77.
[Ashihara 2005] Ashihara, H.; Stasolla, C.; Yin, Y.; Loukanina, N.; Thorpe, T.A. De novo and salvage biosynthetic pathways of pyridine nucleotides and nicotinic acid conjugates in cultured plant cells (2005), Plant Sci., 169, 107-114.
[Mercader 2008] Mercader, J.; Granados, N.; Caimari, A.; Oliver, P.; Bonet, M.L.; Palou, A. Retinol-binding protein 4 and nicotinamide phosphoribosyltransferase/visfatin in rat obesity models (2008), Horm. Metab. Res., 40, 467-472.
[Hong 2011] Hong, E.H.; Yun, H.S.; Kim, J.; Um, H.D.; Lee, K.H.; Kang, C.M.; Lee, S.J.; Chun, J.S.; Hwang, S.G. Nicotinamide phosphoribosyltransferase is essential for interleukin-1beta-mediated dedifferentiation of articular chondrocytes via SIRT1 and extracellular signal-regulated kinase (ERK) complex signaling (2011), J. Biol. Chem., 286, 28619-28631.
[Fang 2015] Fang, C.; Guan, L.; Zhong, Z.; Gan, X.; He, S. Analysis of the nicotinamide phosphoribosyltransferase family provides insight into vertebrate adaptation to different oxygen levels during the water-to-land transition (2015), FEBS J., 282, 2858-2878.
[Zabka 2015] Zabka, T.S.; Singh, J.; Dhawan, P.; Liederer, B.M.; Oeh, J.; Kauss, M.A.; Xiao, Y.; Zak, M.; Lin, T.; McCray, B.; La, N.; Nguyen, T.; Beyer, J.; Farman, C.; Uppal, H.; Dragovich, P.S.; OBrien, T.; Sampath, D.; Misner, D.L. Retinal toxicity, in vivo and in vitro, associated with inhibition of nicotinamide phosphoribosyltransferase (2015), Toxicol. Sci., 144, 163-172.
[Huang 2017] Huang, X.; Xing, S.; Chen, C.; Yu, Z.; Chen, J. Salidroside protects PC12 cells from Abeta1-40-induced cytotoxicity by regulating the nicotinamide phosphoribosyltransferase signaling pathway (2017), Mol. Med. Rep., 16, 2700-2706 .
[Hara 2019] Hara, N.; Osago, H.; Hiyoshi, M.; Kobayashi-Miura, M.; Tsuchiya, M. Quantitative analysis of the effects of nicotinamide phosphoribosyltransferase induction on the rates of NAD+ synthesis and breakdown in mammalian cells using stable isotope-labeling combined with mass spectrometry (2019), PLoS ONE, 14, e0214000 .